Pathway: D-alanine biosynthesis
Organism: Shewanella sp. (strain MR-4)

Class: Amino-acid biosynthesis

Sub-pathway: D-alanine from L-alanine
Step 1 of 1: Alanine racemase, gene alr (Shewmr4_3247), UniProt Q0HF52, EC 5.1.1.1
  L-alanine = D-alanine [RHEA:20249]
  Cofactors: pyridoxal 5'-phosphate
  Evidence for the pathway: by sequence model
